Gamma-secretase complex, APH1B-PSEN1 variant
Organism: Homo sapiens
Complex Portal accession: CPX-4233
Assembly: Heterotetramer

Integral membrane aspartyl protease which performs the intramembrane cleavage of integral membrane proteins such as Notch receptors, clearing the anchors of type-I membrane proteins left in the membrane after shedding of their ectodomain. Cleaves proteins consisting of a single hydrophobic transmembrane helix and with a remaining ectodomain of limited length. Responsible for generating the carboxyl terminus of the amyloid beta-protein (Abeta) from the amyloid protein precursor, APP (P05067).

Properties: Consists of a transmembrane horseshoe-shaped structure with PSEN1 and APH1B located at the centre. The heavily glycosylated ectodomain of NCSTN constitutes the bulk of the extracellular region of the complex. This directly interacts with two ends of the horseshoe and is thought to play a role in substrate recognition. APH1B has been proposed to play a scaffolding role. PSENEN is essential for proteolytic activity of the mature complex, and facilitates auto-proteolysis of PSEN1 in a long cytosolic loop between its sixth and seventh transmembrane helix. Four variants of this complex exist, with the APH1A-PSEN1 variant (CPX-2176) being the most abundant. There is some evidence for substrate specificity between the variants.

Gene Ontology: plasma membrane (GO:0005886); Golgi membrane (GO:0000139); endoplasmic reticulum membrane (GO:0005789); aspartic endopeptidase activity, intramembrane cleaving (GO:0042500); membrane protein intracellular domain proteolysis (GO:0031293); amyloid precursor protein catabolic process (GO:0042987); Notch receptor processing (GO:0007220); gamma-secretase complex (GO:0070765)

Components:
PSEN1 processed chain (Presenilin-1, UniProt P49768-PRO_0000025591), 1 copy
PSEN1 processed chain (Presenilin-1, UniProt P49768-PRO_0000236055), 1 copy
APH1B (Gamma-secretase subunit APH-1B, UniProt Q8WW43), 1 copy
NCSTN (Nicastrin, UniProt Q92542), 1 copy
PSENEN (Gamma-secretase subunit PEN-2, UniProt Q9NZ42), 1 copy

Disease: Early-onset autosomal dominant Alzheimer disease [MONDO:0015140]: Mutations in PSEN1 have established a role for this complex in a familial early-onset form of Alzheimer disease.
EC: 3.4.23
Evidence: biological system reconstruction evidence based on paralogy evidence used in manual assertion (ECO:0005546)
References: PMID 26280335, PMID 15274632, PMID 10206645